All tissues tested
Organism: Homo sapiens
Source: UniProt tissue, tissue

Members (55):
1. AHR, AKR1C1, ALMS1, ANP32A, API5, ASPH, C1orf52, CARMIL2, CCHCR1, CDKN1B, CHCHD4, CXCR4, DDX28, DIP2A, ELL, FAM161A, FHIP2A, FHIT, GALNT1, GOLGA3, HCFC1, ILVBL, KAT2A, ME1, MFSD8, MLX, MTRR, NLRP2B, NUP155, OLA1, PCNT, PKD1L2, PPP1R3D, PSMD9, RASSF1, RBM14, RPN1, RPN2, SLC1A1, SLC25A24, SLC9A9, SMARCD1, SMCR8, SPG21, SUPT3H, TAF2, TAX1BP1, TFR2, TIGD7, TRIM28
2. UBE2K, VAMP7, WWP1, XPNPEP1, ZNF143